Automatic matches of the figure's words to Homo sapiens gene names (unchecked): CYP2J2, GPR162

Caption: AA metabolic pathway focused on the formation of cytochrome P450 (CYP)-mediated eicosanoids. Upon activation of phospholipase A2, arachidonic acid (AA) is released from the phospholipid membrane. AA can be metabolized by cyclooxygenases to generate prostaglandins and thromboxane or by lipoxygenases to form leukotrienes. The CYP ω-hydroxylases, namely CYP4A and CYP4F, sub-families will convert AA to either 19-hydroxyeicosatetraenoic acid (19-HETE) or 20-HETE, while CYP epoxygenases, namely CYP2Cs and CYP2J2, will mediate biotransformation of AA to exclusively four regioisomers of cis-epoxyeicosatrienoic acids (EETs). Once formed, EETs can be incorporated back into the phospholipid membrane via acyl-CoA dependent mechanism, bind to other proteins and circulate, or are hydrolyzed by soluble epoxide hydrolase (sEH) to generate dihydroxyeicosatrienoic acids (DHETs).
Paper: Regulation of CYP2J2 and EET Levels in Cardiac Disease and Diabetes. Theresa Aliwarga, et al. Int J Mol Sci. 2018 Jul;19(7):1916. PMC6073148, S1
Pathway figure: AA metabolic pathway focused on the formation of cytochrome P450 (CYP)-mediated eicosanoids
